MNXR175188: xenobiotic-transporting ATPase

Reaction: enviomycin (MNXM1108308) [side 1] + H(+) (MNXM1) [side 2] + ADP (MNXM40333) [side 2] + phosphate (MNXM9) [side 2] = enviomycin (MNXM1108308) [side 2] + ATP (MNXM3) [side 2] + H2O (WATER) [side 2]
Mass and charge balanced. Transport between compartments.
EC numbers: 3.6.3.44 (Transferred entry: 7.6.2.2)

The same reaction in each source database:
- ModelSEED rxn18886 (xenobiotic-transporting ATPase; 3.6.3.44-RXN.ce.metaexp.ENVIOMYCIN_ENVIOMYCIN; ATP phosphohydrolase (steroid-exporting); ATP phosphohydrolase (xenobiotic-exporting); MDR protein; P-glycoprotein; PDR protein; multidrug-resistance protein; pleiotropic-drug-resistance protein; steroid-transporting ATPase): H2O [inside] + ATP [inside] + (R)-1-(threo-4-Hydroxy-L-3,6-diaminohexanoic acid)-6-[L-2-(2-amino-1,4,5,6-tetrahydro-4-pyrimidinyl)glycine]viomycin [inside] = ADP [inside] + Phosphate [inside] + H+ [inside] + (R)-1-(threo-4-Hydroxy-L-3,6-diaminohexanoic acid)-6-[L-2-(2-amino-1,4,5,6-tetrahydro-4-pyrimidinyl)glycine]viomycin [outside]
